Class: G protein-coupled receptor

Ligands:
1. PT-91 (agonist; pEC50 6.2; human; PMID 38060818)
2. compound 1a [PMID: 27184081] (agonist, inverse agonist; pEC50 5.0; human; PMID 27184081)
3. compound 5128535 (agonist; pEC50 6.3; human; PMID 38060818)

Target: GPR27
Family: Class A Orphans with only surrogate ligands
Genes: human GPR27; mouse Gpr27; rat Gpr27